A KEGG ortholog group

Reactions catalysed
* Succinyl-CoA + 3-Oxoadipate <=> Succinate + 3-Oxoadipyl-CoA (R02990)

Pathways
* Benzoate degradation (map00362)
* Metabolic pathways (map01100)
* Microbial metabolism in diverse environments (map01120)

Functional classification
* Enzymes > 2. Transferases > 2.8  Transferring sulfur-containing groups > 2.8.3  CoA-transferases > 2.8.3.6  3-oxoadipate CoA-transferase

The ortholog described above: 3-oxoadipate CoA-transferase, alpha subunit
KEGG ortholog K01031
Symbol: pcaI
EC: 2.8.3.6

Cross-references
* COG: COG1788

References
* Parales RE and Harwood CS. Characterization of the genes encoding beta-ketoadipate: succinyl-coenzyme A transferase in Pseudomonas putida. J Bacteriol 174:4657-66 (1992) PMID:1624453
